A drug group

Class:
  Analgesic

Name of this drug group: Opioid receptor antagonist
KEGG drug group DG01586

Members:
  Buprenorphine
  D07132  Buprenorphine (JAN/INN)  <JP/US>
  D00836  Buprenorphine hydrochloride (JP18/USP)  <JP/US>
  Naltrexone
  D05113  Naltrexone (USAN/INN)  <US>
  D02095  Naltrexone hydrochloride (USP)  <US>
  Nalmefene
  D05111  Nalmefene (USAN/INN)
  D02104  Nalmefene hydrochloride  <US>
  D10812  Nalmefene hydrochloride hydrate (JAN)  <JP>
  D06618  Methylnaltrexone bromide (JAN/USAN)  <US>
  D02878  Alvimopan (USAN)  <US>
  Naloxegol
  D10479  Naloxegol (USAN/INN)
  D10375  Naloxegol oxalate (USAN)  <US>
  Naloxone
  D08249  Naloxone (INN)
  D01340  Naloxone hydrochloride (JP18/USP)  <JP/US>
  D11620  Naloxone hydrochloride dihydrate  <US>
  Naldemedine
  D10188  Naldemedine (USAN/INN)
  D10478  Naldemedine tosylate (JAN/USAN)  <JP/US>
  D10403  Eluxadoline (USAN/INN)  <US>
  Nalorphine
  D08247  Nalorphine (INN)
  D08248  Nalorphine hydrochloride (USP)
  Eptazocine
  D07904  Eptazocine (INN)
  D01879  Eptazocine hydrobromide (JAN)
  Samidorphan
  D10162  Samidorphan (USAN)
  D10163  Samidorphan l-malate (USAN)
  Methylsamidorphan
  D10371  Methylsamidorphan (USAN)
  D10648  Methylsamidorphan chloride (USAN/INN)
  Navacaprant
  D12869  Navacaprant (USAN/INN)
  D12870  Navacaprant hydrochloride (USAN)
  D03618  Cyclazocine (USAN/INN)
  D05667  Quadazocine mesylate (USAN)
  D10349  Bevenopran (USAN/INN)
  D11831  Aticaprant (USAN/INN)
  D13002  Icalcaprant (USAN/INN)
